Category: AMYOTROPHIC LATERAL SCLEROSIS 1
Organism: Homo sapiens
Source: DisGeNet, disease

Members (48):
BCL2L1, BSG, CALB2, CASP1, CD68, CD7, CLU, CNTF, CREBBP, CST3, CTSD, DBX1, DCTN1, FGF6, FMO1, FOS, GABRA1, GBX2, GDI1, GFAP, GRIA3, GSX2, HSF1, INA, JAK3, JUND, KIF3C, LAT, LDLR, NEFH, OTOG, PDGFA, PENK, PON1, PRPH, RXRA, SELPLG, SHC1, SIX2, SNAI1, SOD1, TIAM1, TLE3, TMSB4X, TNF, VIM, WNT7A, XIAP